Adenosylcobalamin biosynthesis in Brucella abortus biovar 1 (strain 9-941)

Class: Cofactor biosynthesis

Member: Cobyric acid synthase, gene cobQ (BruAb1_1312), UniProt Q57CI7
  Function: Catalyzes amidations at positions B, D, E, and G on adenosylcobyrinic A,C-diamide. NH(2) groups are provided by glutamine, and one molecule of ATP is hydrogenolyzed for each amidation.
  Evidence for the pathway: by sequence model

Sub-pathway: cob(II)yrinate a,c-diamide from precorrin-2 (aerobic route)
Step 9 of 10: Hydrogenobyrinate a,c-diamide synthase, gene cobB (BruAb1_1297), UniProt Q57CK2, EC 6.3.5.9
  hydrogenobyrinate + 2 L-glutamine + 2 ATP + 2 H2O = hydrogenobyrinate a,c-diamide + 2 L-glutamate + 2 ADP + 2 phosphate + 2 H(+) [RHEA:12544]
  Cofactors: Mg(2+)
  Evidence for the pathway: by sequence model

Sub-pathway: cob(II)yrinate a,c-diamide from sirohydrochlorin (anaerobic route)
Step 6 of 10: Cobalt-precorrin-5B C(1)-methyltransferase, gene cbiD (BruAb1_1299), UniProt Q57CK0, EC 2.1.1.195
  Co-precorrin-5B + S-adenosyl-L-methionine = Co-precorrin-6A + S-adenosyl-L-homocysteine [RHEA:26285]
  Evidence for the pathway: by sequence model

Sub-pathway: adenosylcobalamin from cob(II)yrinate a,c-diamide
Step 7 of 7: Adenosylcobinamide-GDP ribazoletransferase, gene cobS (BruAb1_0878), UniProt Q57DP0, EC 2.7.8.26
  alpha-ribazole + adenosylcob(III)inamide-GDP = adenosylcob(III)alamin + GMP + H(+) [RHEA:16049]
  alpha-ribazole 5'-phosphate + adenosylcob(III)inamide-GDP = adenosylcob(III)alamin 5'-phosphate + GMP + H(+) [RHEA:23560]
  Cofactors: Mg(2+)
  Location: Cell inner membrane; Multi-pass membrane protein
  Evidence for the pathway: by sequence model
